SBML model, repository ICB-DCM/solverstudy: locke1

Organism: Arabidopsis thaliana

Compartments: compartment (size 1) GO:0005623

Species
- LHY protein in cytoplasm: symbol cLc; initial 0.015; UniProt O81713 LHY
- LHY mRNA: symbol cLm; initial 0.539; CHEBI:33699; KEGG C00046
- LHY protein in nucleus: symbol cLn; initial 0.0855; UniProt O81713 LHY
- light sensitive protein P: symbol cPn; initial 0.835
- TOC1 protein in cytoplasm: symbol cTc; initial 8.7; UniProt Q9LKL2 APRR1
- TOC1 mRNA: symbol cTm; initial 0.456; CHEBI:33699; KEGG C00046
- TOC1 protein in nucleus: symbol cTn; initial 0.4; UniProt Q9LKL2 APRR1
- X protein in cytoplasm: symbol cXc; initial 1.34
- X mRNA: symbol cXm; initial 0.08; CHEBI:33699; KEGG C00046
- X protein in nucleus: symbol cXn; initial 0.4; GO:0005667
- Y protein in cytoplasm: symbol cYc; initial 0.004
- Y mRNA: symbol cYm; initial 0.037; CHEBI:33699; KEGG C00046
- Y protein in nucleus: symbol cYn; initial 0.013; GO:0005667

Reactions
1. Cytoplasmic LHY degradation (degradation): LHY protein in cytoplasm => (nothing)
   rate = compartment * m2 * cLc / (k2 + cLc)
   with Fch_0 = 8
   GO:0030163
2. Cytoplasmic TOC1 degradation (degradation): TOC1 protein in cytoplasm => (nothing)
   rate = compartment * ((1 - LD(time, dayLength)) * m5 + m6) * cTc / (k5 + cTc)
   GO:0030163
3. Cytoplasmic Protein X degradation (degradation): X protein in cytoplasm => (nothing)
   rate = compartment * m10 * cXc / (k8 + cXc)
   GO:0030163
4. Cytoplasmic Protein Y degradation (degradation): Y protein in cytoplasm => (nothing)
   rate = compartment * m13 * cYc / (k11 + cYc)
   GO:0030163
5. LHY transcription by light activation (transcription): (nothing) => LHY mRNA
   modifier: light sensitive protein P
   rate = compartment * LD(time, dayLength) * q1 * cPn
   GO:0009642, GO:0006351
6. LHY translation (translation): (nothing) => LHY protein in cytoplasm
   modifier: LHY mRNA (raises the rate)
   rate = compartment * p1 * cLm
   GO:0006412
7. LHY transport into nucleus (transport): LHY protein in cytoplasm => LHY protein in nucleus
   rate = compartment * r1 * cLc
   GO:0006886
8. TOC1 transcription (transcription): (nothing) => TOC1 mRNA
   modifiers: Y protein in nucleus (raises the rate), LHY protein in nucleus (lowers the rate)
   rate = compartment * n2 * cYn^b / (g2^b + cYn^b) * g3^c / (g3^c + cLn^c)
   GO:0006351
9. TOC1 translation (translation): (nothing) => TOC1 protein in cytoplasm
   modifier: TOC1 mRNA (raises the rate)
   rate = compartment * p2 * cTm
   GO:0006412
10. TOC1 movement into nucleus (transport): TOC1 protein in cytoplasm => TOC1 protein in nucleus
   rate = compartment * r3 * cTc
   GO:0006886
11. Protein X transcription (transcription): (nothing) => X mRNA
   modifier: TOC1 protein in nucleus (raises the rate)
   rate = compartment * n3 * cTn^d / (g4^d + cTn^d)
   GO:0006351
12. Protein X translation (translation): (nothing) => X protein in cytoplasm
   modifier: X mRNA (raises the rate)
   rate = compartment * p3 * cXm
   GO:0006412
13. Protein X movement into nucleus (transport): X protein in cytoplasm => X protein in nucleus
   rate = compartment * r5 * cXc
   GO:0006886
14. Protein Y transcription (transcription): (nothing) => Y mRNA
   modifiers: light sensitive protein P, TOC1 protein in nucleus, LHY protein in nucleus
   rate = compartment * (LD(time, dayLength) * q2 * cPn + (LD(time, dayLength) * n4 + n5) * g5^e / (g5^e + cTn^e)) * g6^f / (g6^f + cLn^f)
   GO:0006351
15. Protein Y translation (translation): (nothing) => Y protein in cytoplasm
   modifier: Y mRNA (raises the rate)
   rate = compartment * p4 * cYm
   GO:0006412
16. Protein Y into nucleus (transport): Y protein in cytoplasm => Y protein in nucleus
   rate = compartment * r7 * cYc
   GO:0006886
17. Light dependent production of Protein P (production): (nothing) => light sensitive protein P
   rate = compartment * (1 - LD(time, dayLength)) * p5
   GO:0009642, GO:0006412
18. LHY mRNA degradation (degradation): LHY mRNA => (nothing)
   rate = compartment * m1 * cLm / (k1 + cLm)
   GO:0006402
19. LHY transport out of nucleus (transport): LHY protein in nucleus => LHY protein in cytoplasm
   rate = compartment * r2 * cLn
   GO:0006886
20. Nuclear LHY degradation (degradation): LHY protein in nucleus => (nothing)
   rate = compartment * m3 * cLn / (k3 + cLn)
   GO:0030163
21. TOC1 transport out of nucleus (transport): TOC1 protein in nucleus => TOC1 protein in cytoplasm
   rate = compartment * r4 * cTn
   GO:0006886
22. Nuclear TOC1 degradation (degradation): TOC1 protein in nucleus => (nothing)
   rate = compartment * ((1 - LD(time, dayLength)) * m7 + m8) * cTn / (k6 + cTn)
   GO:0030163
23. ProteinX movement out of nucleus (transport): X protein in nucleus => X protein in cytoplasm
   rate = compartment * r6 * cXn
   GO:0006886
24. Nuclear Protein X degradation (degradation): X protein in nucleus => (nothing)
   rate = compartment * m11 * cXn / (k9 + cXn)
   GO:0030163
25. Protein Y out of nucleus (transport): Y protein in nucleus => Y protein in cytoplasm
   rate = compartment * r8 * cYn
   GO:0006886
26. Nuclear Protein Y degradation (degradation): Y protein in nucleus => (nothing)
   rate = compartment * m14 * cYn / (k12 + cYn)
   GO:0030163
27. Light activated Protein P degradation (degradation): light sensitive protein P => (nothing)
   rate = compartment * q3 * LD(time, dayLength) * cPn
   GO:0045732, GO:0009642
28. Light independent LHY transcription (transcription): (nothing) => LHY mRNA
   modifier: X protein in nucleus (raises the rate)
   rate = compartment * n1 * cXn^a / (g1^a + cXn^a)
   with Fch_0 = 8
   GO:0006351
29. TOC mRNA degradation (degradation): TOC1 mRNA => (nothing)
   rate = compartment * m4 * cTm / (k4 + cTm)
   GO:0006402
30. Protein X degradation (degradation): X mRNA => (nothing)
   rate = compartment * m9 * cXm / (k7 + cXm)
   GO:0006402
31. Protein Y mRNA degradation (degradation): Y mRNA => (nothing)
   rate = compartment * m12 * cYm / (k10 + cYm)
   GO:0006402
32. Protein P degradation (degradation): light sensitive protein P => (nothing)
   rate = compartment * m15 * cPn / (k13 + cPn)
   GO:0030163

Functions
- LD(tod, length) = ceiling(sin(pi * tod / length + 0.001) / 2)

Parameters
CP = 24; Lmax = 1; Lmin = 0; a = 3.3064; b = 1.0258; c = 1.0258; d = 1.4422; dayLength = 12; e = 3.6064; f = 1.0237; g1 = 0.876738; g2 = 0.0368058
g3 = 0.265933; g4 = 0.538811; g5 = 1.17803; g6 = 0.0644551; k1 = 1.817; k10 = 1.7303; k11 = 1.8258; k12 = 1.8066; k13 = 1.2; k2 = 1.5644; k3 = 1.2765; k4 = 2.5734
k5 = 2.7454; k6 = 0.4033; k7 = 6.5585; k8 = 0.6632; k9 = 17.1111; m1 = 1.5283; m10 = 0.2179; m11 = 3.3442; m12 = 4.297; m13 = 0.1347; m14 = 0.6114; m15 = 1.2
m2 = 20.44; m3 = 3.6888; m4 = 3.8231; m5 = 0.0013; m6 = 3.1741; m7 = 0.0492; m8 = 4.0424; m9 = 10.1132; n1 = 5.1694; n2 = 3.0087; n3 = 0.2431; n4 = 0.0857
n5 = 0.1649; p1 = 0.8295; p2 = 4.324; p3 = 2.147; p4 = 0.2485; p5 = 0.5; q1 = 2.4514; q2 = 2.40178; q3 = 1; r1 = 16.8363; r2 = 0.1687; r3 = 0.3166
r4 = 2.1509; r5 = 1.0352; r6 = 3.3017; r7 = 2.2123; r8 = 0.2002